Glycosphingolipid biosynthesis - ganglio series in an organism that the file does not name
Subsystem of Published model mus_musculus, a genome-scale metabolic model of an organism that the file does not name. It holds 23 reactions.
The model file names no subsystems; reactions are grouped by the subsystem or pathway that their identifiers have in BiGG, VMH, KEGG or MetaCyc, so a group may be only a fragment of its pathway.

- CMP-N-acetylneuraminate + Lactosylceramide => CMP + GM3 in the cytosol. CMP-N-acetylneuraminate:lactosylceramide, no gene assigned.
- GM3 + UDP-N-acetyl-D-galactosamine => UDP + GM2 in the cytosol. (N-Acetylneuraminyl)-galactosylglucosylceramide, no gene assigned.
- UDP-D-galactose + GM2 => UDP + GM1 in the cytosol. UDPgalactose:N-acetyl-D-galactosaminyl-(N-acetylneuraminyl)-D-, no gene assigned.
- CMP-N-acetylneuraminate + GM1 => CMP + GD1a in the cytosol. CMP-N-acetylneuraminate:D-galactosyl-N-acetyl-D-galactosaminyl-(N-, no gene assigned.
- CMP-N-acetylneuraminate + GD1a => CMP + GT1a in the cytosol. CMP-N-acetylneuraminate:alpha-N-acetylneuraminyl-2,3-beta-D-, no gene assigned.
- CMP-N-acetylneuraminate + GD1a => CMP + GT1aalpha in the cytosol. R05945, no gene assigned.
- GM1 + GDP-L-fucose => GDP + Fucosyl-GM1 in the cytosol. R05944, no gene assigned.
- H2O + GM1 => Galactose + GM2 in the cytosol. D-Galactosyl-N-acetyl-D-galactosaminyl-(N-acetylneuraminyl)-D-, no gene assigned.
- H2O + GM2 => N-Acetyl-D-galactosamine + GM3 in the cytosol. N-Acetyl-D-galactosaminyl-(N-acetylneuraminyl)-D-galactosyl-D-, no gene assigned.
- CMP-N-acetylneuraminate + GM3 => CMP + GD3 in the cytosol. CMP-N-acetylneuraminate:alpha-N-acetylneuraminyl-2,3-beta-D-, no gene assigned.
- GD3 + UDP-N-acetyl-D-galactosamine => UDP + GD2 in the cytosol. (N-Acetylneuraminyl)-galactosylglucosylceramide, no gene assigned.
- UDP-D-galactose + GD2 => CMP + GD1b in the cytosol. rxn03460, no gene assigned.
- CMP-N-acetylneuraminate + GD1b => CMP + GT1b in the cytosol. rxn03466, no gene assigned.
- CMP-N-acetylneuraminate + GT1b => CMP + GQ1b in the cytosol. R05950, no gene assigned.
- CMP-N-acetylneuraminate + GT1b => CMP + GQ1balpha in the cytosol. R05951, no gene assigned.
- CMP-N-acetylneuraminate + GD3 => CMP + GT3 in the cytosol. R05947, no gene assigned.
- GT3 + UDP-N-acetyl-D-galactosamine => UDP + GT2 in the cytosol. R05952, no gene assigned.
- UDP-D-galactose + GT2 => UDP + GT1c in the cytosol. R05953, no gene assigned.
- Lactosylceramide + UDP-N-acetyl-D-galactosamine => UDP + GA2 in the cytosol. UDP-N-Acetyl-D-galactosamine:(N-acetylneuraminyl)-D-galactosyl--D-, no gene assigned.
- UDP-D-galactose + GA2 => UDP + GA1 in the cytosol. rxn03461, no gene assigned.
- CMP-N-acetylneuraminate + GA1 => CMP + GM1b in the cytosol. R05957, no gene assigned.
- CMP-N-acetylneuraminate + GM1b => CMP + GD1c in the cytosol. R05958, no gene assigned.
- CMP-N-acetylneuraminate + GM1b => CMP + GD1ai in the cytosol. R05959, no gene assigned.